glycine receptor beta
KEGG ortholog K05196
Symbol: GLRB

Pathways
- Neuroactive ligand-receptor interaction (map04080)
- Neuroactive ligand signaling (map04082)

Diseases
- Hyperekplexia (H00769)

Functional classification
- KEGG Orthology (KO) > Brite Hierarchies > Protein families: genetic information processing > Membrane trafficking
- KEGG Orthology (KO) > Brite Hierarchies > Protein families: signaling and cellular processes > Ion channels
- Membrane trafficking > Exocytosis > Calcium ion-dependent exocytosis > Acrosomal exocytosis proteins
- Ion channels > Ligand-gated channels > Glycine

Genes in model organisms
- Homo sapiens (human): GLRB
- Mus musculus (house mouse): Glrb
- Rattus norvegicus (rat): Glrb
- Danio rerio (zebrafish): glrbb, glrba

Cross-references
- GO: 0016934
- TC: 1.A.9.3

References
- Handford CA et al. The human glycine receptor beta subunit: primary structure, functional characterisation and chromosomal localisation of the human and murine genes. Brain Res Mol Brain Res 35:211-9 (1996) PMID:8717357
